Pathway: lipoprotein biosynthesis (signal peptide cleavage)
Organism: Burkholderia orbicola (strain AU 1054)

Class: Protein modification

Member: Lipoprotein signal peptidase, gene lspA (Bcen_1902), UniProt Q1BUA0, EC 3.4.23.36
  Release of signal peptides from bacterial membrane prolipoproteins. Hydrolyzes -Xaa-Yaa-Zaa-|-(S,diacylglyceryl)Cys-, in which Xaa is hydrophobic (preferably Leu), and Yaa (Ala or Ser) and Zaa (Gly or Ala) have small, neutral side chains.
  Location: Cell inner membrane; Multi-pass membrane protein
  Function: This protein specifically catalyzes the removal of signal peptides from prolipoproteins.
  Evidence for the pathway: by sequence model
